(R)-2-hydroperoxy-(9Z,12Z,15Z)-octadecatrienoate + H(+) = (8Z,11Z,14Z)-heptadecatrienal + CO2 + H2O
Rhea reaction RHEA:17965

Participants:
- (R)-2-hydroperoxy-(9Z,12Z,15Z)-octadecatrienoate [(R)-2-hydroperoxy-α-linolenate]: CHEBI:76161; formula C18H29O4, charge -1; SMILES CC/C=C\C/C=C\C/C=C\CCCCCC[C@@H](OO)C(=O)[O-]
- H(+) [hydron]: CHEBI:15378; formula H, charge 1; SMILES [H+]
- (8Z,11Z,14Z)-heptadecatrienal: CHEBI:76151; formula C17H28O, charge 0; SMILES CC/C=C\C/C=C\C/C=C\CCCCCCC=O
- CO2 [carbon dioxide]: CHEBI:16526; formula CO2, charge 0; SMILES O=C=O
- H2O [water]: CHEBI:15377; formula H2O, charge 0; SMILES O
Reaction SMILES (left to right): CC/C=C\C/C=C\C/C=C\CCCCCC[C@@H](OO)C(=O)[O-].[H+]>>[H]C(=O)CCCCCC/C=C\C/C=C\C/C=C\CC.O=C=O.[H]O[H]
Status: approved, chemically balanced.
Comment: This reaction can occur spontaneously.
Specific form of: a (2R)-2-hydroperoxy fatty acid + H(+) = a fatty aldehyde + CO2 + H2O (RHEA:68476)

Literature: PMID:10455113
